Caption: The protective mechanisms involved in the inflammatory response of renal tissues during severe acute pancreatitis. Hydrogen-rich saline protects the acute renal injury by antioxidant effect directly and by scavenging the overproduced •OH and ONOO− to inhibit the activation of NF-κB.
Paper: Hydrogen-Rich Saline Attenuates Acute Renal Injury in Sodium Taurocholate-Induced Severe Acute Pancreatitis by Inhibiting ROS and NF-κB Pathway. Qiao Shi, et al. Mediators Inflamm. 2015;2015:685043. PMC4386702, F10
Pathway figure: The protective mechanisms involved in the inflammatory response of renal tissues during severe acute pancreatitis
